Peptidoglycan biosynthesis

Organism: multiple species (generic pathway)
Source: PANTHER Pathway P02763

The peptidoglycan layer is a structural component of gram negative bacterial cell walls. It is a cross linking network of aminosugars and small peptides that provides the cell protection from osmotic rupture.
Website=www.biocyc.org/Ecoli/Pathways/
Reference: Voet and Voet (textbook) Biochemistry

Steps (the source gives no order; links and order are inferred where one step's product is used by another):

(1) State transition
Inputs: N-acetyl-glucosamine-1-phosphate + UTP
Outputs: PPi + UDP-N-acetyl-D-glucosamine
Catalysed by: N-acetylglucosamine-1-phosphate uridyltransferase
Leads to: step 2

(2) State transition
Inputs: phosphoenolpyruvate + UDP-N-acetyl-D-glucosamine
Outputs: UDP-N-acetyl-3-(1-carboxyvinyl)-D-glucosamine + PO4
Catalysed by: N-acetylglucosamine-enoylpyruvoyl transferase
Where:
  N-acetylglucosamine-enoylpyruvoyl transferase: family of Thermotoga maritima MSB8 murA
Leads to: step 3

(3) State transition
Inputs: NADPH + UDP-N-acetyl-3-(1-carboxyvinyl)-D-glucosamine
Outputs: NADP + UDP-N-acetymuramate
Catalysed by: UDP-N-acetylmuramate dehydrogenase
Where:
  UDP-N-acetylmuramate dehydrogenase: family of Aquifex aeolicus VF5 murB, murB2; Bacillus subtilis subsp. subtilis str. 168 murB; Bacteroides thetaiotaomicron VPI-5482 murB; Chlamydia trachomatis D/UW-3/CX murB; Deinococcus radiodurans R1 = ATCC 13939 = DSM 20539 murB; Fusobacterium nucleatum subsp. nucleatum ATCC 25586 murB; Gloeobacter violaceus PCC 7421 murB; Leptospira interrogans serovar Lai str. 56601 murB; Streptomyces coelicolor A3(2) murB; Thermotoga maritima MSB8 murB
Leads to: step 4

(4) State transition
Inputs: alanine + UDP-N-acetymuramate + ATP
Outputs: ADP + UDP-N-acetylmuramoyl-alanine + PO4
Catalysed by: UDP-N-acetylmuramate alanine ligase
Leads to: step 6

(5) State transition
Inputs: L-glutamate
Outputs: D-glutamate
Catalysed by: Glutamate racemase
Where:
  Glutamate racemase: family of Aquifex aeolicus VF5 murI; Bacillus subtilis subsp. subtilis str. 168 yrpC, racE; Bacteroides thetaiotaomicron VPI-5482 murI; Deinococcus radiodurans R1 = ATCC 13939 = DSM 20539 murI; Escherichia coli K-12 murI; Fusobacterium nucleatum subsp. nucleatum ATCC 25586 murI; Gloeobacter violaceus PCC 7421 murI; Leptospira interrogans serovar Lai str. 56601 murI; Streptomyces coelicolor A3(2) SCO1018
Leads to: step 6

(6) State transition
Inputs: ATP + UDP-N-acetylmuramoyl-alanine + D-glutamate
Outputs: ADP + UDP-N-acetylmurmoyl-L-alanyl-D-glutamate + PO4
Catalysed by: UDP-N-acetylmuramoylalanine-D-glutamate ligase
Where:
  UDP-N-acetylmuramoylalanine-D-glutamate ligase: family of Aquifex aeolicus VF5 murD; Bacillus subtilis subsp. subtilis str. 168 murD; Bacteroides thetaiotaomicron VPI-5482 murD; Chlamydia trachomatis D/UW-3/CX murD; Deinococcus radiodurans R1 = ATCC 13939 = DSM 20539 murD; Gloeobacter violaceus PCC 7421 murD; Leptospira interrogans serovar Lai str. 56601 murD; Streptomyces coelicolor A3(2) murD; Thermotoga maritima MSB8 murD
Leads to: step 7

(7) State transition
Inputs: meso-diaminopimelate + ATP + UDP-N-acetylmurmoyl-L-alanyl-D-glutamate
Outputs: UDP-N-acetylmuramoyl-L-alanyl-D-glutamyl-meso-2,6-diaminoheptanedioate + ADP + PO4
Catalysed by: UDP-N-acetylmuramoylalanyl-D-glutamate 2,6-diaminopimelate ligase
Where:
  UDP-N-acetylmuramoylalanyl-D-glutamate 2,6-diaminopimelate ligase: family of Aquifex aeolicus VF5 murE; Arabidopsis thaliana MURE; Bacillus subtilis subsp. subtilis str. 168 murE; Bacteroides thetaiotaomicron VPI-5482 murE; Chlamydia trachomatis D/UW-3/CX murE; Deinococcus radiodurans R1 = ATCC 13939 = DSM 20539 murE; Fusobacterium nucleatum subsp. nucleatum ATCC 25586 murE; Gloeobacter violaceus PCC 7421 cphA, murE; Leptospira interrogans serovar Lai str. 56601 murE; Rhodopirellula baltica SH 1 murE; Streptomyces coelicolor A3(2) murE; Thermotoga maritima MSB8 murE
Leads to: step 9

(8) State transition
Inputs: ATP + 2 D-alanine
Outputs: D-alanyl-D-alanine + ADP + PO4
Catalysed by: D-alanine-D-alanine ligase
Where:
  D-alanine-D-alanine ligase: family of Aquifex aeolicus VF5 ddl; Bacillus subtilis subsp. subtilis str. 168 ddl; Bacteroides thetaiotaomicron VPI-5482 ddl; Deinococcus radiodurans R1 = ATCC 13939 = DSM 20539 ddl; Escherichia coli K-12 ddlB; Fusobacterium nucleatum subsp. nucleatum ATCC 25586 ddl; Gloeobacter violaceus PCC 7421 ddl; Leptospira interrogans serovar Lai str. 56601 ddl, LA_2699; Rhodopirellula baltica SH 1 ddlA; Streptomyces coelicolor A3(2) ddl; Thermotoga maritima MSB8 ddl
Leads to: step 9

(9) State transition
Inputs: D-alanyl-D-alanine + UDP-N-acetylmuramoyl-L-alanyl-D-glutamyl-meso-2,6-diaminoheptanedioate + ATP
Outputs: UDP-N-acetylmuramoyl-L-meso-2,6-diaminoheptanedioate-D-alanyl-D-alanine + ADP + PO4
Catalysed by: D-alanyl-D-alanine-adding enzyme
Leads to: step 10

(10) State transition
Inputs: UDP-N-acetylmuramoyl-L-meso-2,6-diaminoheptanedioate-D-alanyl-D-alanine + undecaprenyl phosphate
Outputs: N-acetyl-L-alanyl-D-glutamyl-meso-2,6-diaminoheptane-D-alanyl-D-alanine-diphosphoundecaprenol + UMP
Catalysed by: Phospho-N-acetylmuramoyl pentapeptide transferase
Leads to: step 11

(11) State transition
Inputs: UDP-N-acetyl-glucosamine + N-acetyl-L-alanyl-D-glutamyl-meso-2,6-diaminoheptane-D-alanyl-D-alanine-diphosphoundecaprenol
Outputs: UDP-undecaprenyl-pyrophosphoryl-MurNAc-(pentapeptide)-N-acetylglucosamine
Catalysed by: N-Acetylglucosaminyl transferase
Where:
  N-Acetylglucosaminyl transferase: family of Aquifex aeolicus VF5 murG; Arabidopsis thaliana At1g73740; Bacillus subtilis subsp. subtilis str. 168 ykoN, ugtP, murG; Bacteroides thetaiotaomicron VPI-5482 murG; Chlamydia trachomatis D/UW-3/CX murG; Deinococcus radiodurans R1 = ATCC 13939 = DSM 20539 murG, DR_1076; Escherichia coli K-12 murG; Fusobacterium nucleatum subsp. nucleatum ATCC 25586 A0ABM6TSR1; Gloeobacter violaceus PCC 7421 glr3229, murG; Leptospira interrogans serovar Lai str. 56601 murG; Streptomyces coelicolor A3(2) murG, SCO1126; Thermotoga maritima MSB8 murG